# PTPRN2
Organism: Homo sapiens
Protein name: Receptor-type tyrosine-protein phosphatase N2

Ligands in cell-cell communication lists:
Chloride ion: listed by MetaLinksDB; metabolite binding; score 800
Glycine: listed by MetaLinksDB; metabolite binding; score 445